Relations of Homo sapiens GALP in Comparative Toxicogenomics Database, through Pathway Commons
Pathway Commons computed the links between genes from records about chemicals. Many just mean that two genes share a chemical or a treatment in the cited papers.

GALP has its expression controlled by NOG [PMID 27188386].
GALP is affected by all-trans-retinoic acid [PMID 33167477]; benzo[a]pyrene [PMID 27901495]; bis(2-ethylhexyl) phthalate [PMID 31163220]; dorsomorphin [PMID 27188386]; entinostat [PMID 26272509, 27188386]; fonofos [PMID 22847954]; hydralazine [PMID 17183730]; mercury dibromide [PMID 26272509]; methylmercury chloride [PMID 26272509, 28001369]; p-chloromercuribenzoic acid [PMID 26272509]; parathion [PMID 22847954]; phenylmercury acetate [PMID 26272509, 27188386]; silicon dioxide [PMID 23806026]; terbufos [PMID 22847954]; trichostatin A [PMID 24935251, 26272509, 27188386]; valproic acid [PMID 17183730, 24383497, 25979313, 28001369].